Calvin–Benson–Bassham (CBB) cycle (cbb operon activation) (PW294217)

Organism: Ralstonia eutropha H16
Category: Metabolic

Description
The cbb operon is crucial for carbon dioxide fixation through the Calvin-Benson-Bassham (CBB) cycle. This operon is encoded in duplicate within the genome, consisting of several genes that work together to facilitate CO2 uptake and conversion into organic compounds. CbbL encodes for the large subunit of ribulose-1,5-bisphosphate carboxylase/oxygenase (RuBisCO), the key enzyme in the CBB cycle that catalyzes CO2 fixation. CbbS encodes for the small subunit of RuBisCO, which pairs with the large subunit to form the functional enzyme. cbbX is believed to be involved in the regulation of the CBB cycle and plays a role in the assembly and stability of the RuBisCO complex. CbbR encodes the transcription regulator CbbR,which activates or represses the cbb operon in response to phosphoenolpyruvate (PEP) levels, by binding to specific sites near the cbb promoter. When PEP levels are high, CbbR represses cbb operon transcription and activates its transcription when PEP levels are low. The operon’s expression is additionally influenced by RegA which forms part of the RegA/RegB global transcription regulation system, which enhances the cbb operon’s promoter activity.

Proteins
DNA-directed RNA polymerase subunit beta'; DNA-directed RNA polymerase subunit omega; DNA-directed RNA polymerase subunit alpha; DNA-directed RNA polymerase subunit beta; Ribulose bisphosphate carboxylase large chain; RpoA

Genes in the diagram
cbbL, cbbS, cbbX, cbbY, cbbE, cbbF, cbbP, cbbT, cbbZ, cbbG, cbbK, cbbA, cbbB

Compounds and other labels in the diagram
Phosphoenolpyruvic acid; Promoter; Protein